Regulon: NrdR regulon
Species: Lactobacillus plantarum WCFS1
Database: RegPrecise 3
Biological process: Deoxyribonucleotide biosynthesis
Effector: Deoxyribonucleotides
Regulator family: NrdR
Regulator locus tag: lp_1511
Regulog: NrdR - Lactobacillaceae
Regulator type: Transcription factor
Regulation mode: repressor
Size: 8 genes in 5 operons
Method: comparative genomics reconstruction; positions are relative to the first gene's start codon

Regulated operons:
Operon nrdD-nrdG
  Sites: CTACTATATATAGTAT at -80 (score 5.5); GCACTATCAATTGTAT at -49 (score 4.4)
  nrdD (lp_2932): Ribonucleotide reductase of class III (anaerobic), large subunit (EC 1.17.4.2)
  nrdG (lp_2931): Ribonucleotide reductase of class III (anaerobic), activating protein (EC 1.97.1.4)
Operon nrdH-nrdE-nrdF
  Sites: ACCCTAGATGTTGTGT at -86 (score 4.6); TCACCACATGTTGTAT at -54 (score 4.7)
  nrdH (lp_0694): Glutaredoxin-like protein NrdH
  nrdE (lp_0693): Ribonucleotide reductase of class Ib (aerobic), alpha subunit (EC 1.17.4.1)
  nrdF (lp_0692): Ribonucleotide reductase of class Ib (aerobic), beta subunit (EC 1.17.4.1)
Operon pnuN
  Sites: ATACAATATATTGTGT at -108 (score 5.7); ACACTACATGTAGTAG at -78 (score 4.8)
  pnuN (lp_0259): NrdR-regulated deoxyribonucleotide transporter, PnuC-like
Operon dgk1
  Sites: TCACCAGATATTGCAT at -99 (score 4.4); GTACAATATGTAGTGT at -67 (score 5)
  dgk1 (lp_1011): Deoxyadenosine kinase (EC 2.7.1.76) / Deoxyguanosine kinase (EC 2.7.1.113)
Operon dgk2
  Sites: AAAGTCTATATGGTAT at -72 (score 3.9); ATACAATATATTGTGC at -40 (score 5.1)
  dgk2 (lp_1329): Deoxyadenosine kinase (EC 2.7.1.76) / Deoxyguanosine kinase (EC 2.7.1.113)
